Complex: CTNNB1-EP300-HADAC6-SUMO1-TCF4 complex
Species: Homo sapiens
Database: CORUM
Functions: DNA-templated transcription
Cell line: human cancer cells (HCT116 cells; SW480 cells; LNCaP cells; PC3 cells; MCF7 cells)
Purification: coimmunoprecipitation; far western blotting; chromatin immunoprecipitation assay
Reference: PMID 15782138

Subunits (5):
- TCF4 (transcription factor 4): Transcription factor 4
- HDAC6 (histone deacetylase 6): Histone deacetylase 6
- SUMO1 (small ubiquitin like modifier 1): Small ubiquitin-related modifier 1
- EP300 (EP300 lysine acetyltransferase): Histone acetyltransferase p300
- CTNNB1 (catenin beta 1): Catenin beta-1
